Regulon: L10_leader regulon
Species: Synechococcus sp. JA-3-3Ab
Database: RegPrecise 3
Biological process: Ribosome biogenesis
Regulator family: RF00557
Regulog: L10_leader - Cyanobacteria
Regulator type: RNA regulatory element
Size: 2 genes in 1 operons
Method: comparative genomics reconstruction; positions are relative to the first gene's start codon

Regulated operons:
- rplJ-rplL. Element: CACAGTCGAATAGCG... at -228 (score 60.5). Genes: rplJ (CYA_1782): 50S ribosomal protein L10; rplL (CYA_1784): ribosomal protein L7/L12.
